FGFBP1: pathway-derived functional interactions
Reactome functional interaction network. Organism: Homo sapiens.

- FGFBP1 acts on [activation] FGF1, FGF3, FGFR2.
- FGFBP1 is acted on by [expression control] AR, CEBPA, ETS1, JUN, NFKB1.
- FGFBP1 is functionally linked, without direction, to [same complex, same reaction, shared input] FGF10, FGF22, FGF7.
- FGFBP1 is functionally linked, without direction, to [same complex, shared input] FGF2.